# ELOVL6 (Very long chain fatty acid elongase 6, Q9H5J4), Homo sapiens

Lipid metabolism enzyme curated in SwissLipids (SLP:000000254). Curated reactions: 5.

1. hexadecanoyl-CoA + malonyl-CoA + H+ => CoA + CO2 + 3-oxooctadecanoyl-CoA (RHEA:35316)
2. malonyl-CoA + H+ + (9Z)-octadecenoyl-CoA => CoA + CO2 + 3-oxo-(11Z)-eicosenoyl-CoA (RHEA:36512)
3. H+ + (9Z,12Z)-octadecadienoyl-CoA + malonyl-CoA => 3-oxo-(11Z,14Z)-eicosadienoyl-CoA + CoA + CO2 (RHEA:36504)
4. (9Z,12Z,15Z)-octadecatrienoyl-CoA + malonyl-CoA + H+ => 3-oxo-(11Z,14Z,17Z)-eicosatrienoyl-CoA + CO2 + CoA (RHEA:36524)
5. tetradecanoyl-CoA + malonyl-CoA + H+ => CoA + CO2 + 3-oxohexadecanoyl-CoA (RHEA:39168)